# 3-hydroxybutyrate dehydrogenase type 2 (gene BDH2, UniProt Q3T046, BMDBP01009)

Organism: Bos taurus
Type: enzyme
EC: 1.1.1.-, 1.1.1.30, 1.1.1.104
General function: Lipid transport and metabolism
Specific function: Dehydrogenase that mediates the formation of 2,5-dihydroxybenzoic acid (2,5-DHBA), a siderophore that shares structural similarities with bacterial enterobactin and associates with LCN2, thereby playing a key role in iron assimilation and homeostasis. Plays a role in susceptibility to bacterial infection by providing an assimilable source of iron that is exploited by pathogenic bacteria (By similarity). Also acts as a 3-hydroxybutyrate dehydrogenase (By similarity).

## Pathways
Siderophore biosynthesis

## Associated metabolites
(R)-3-Hydroxybutyric acid; Acetoacetic acid; NAD; NADH